Pirtenidine hydrochloride (USAN)
KEGG drug D05518

Properties:
* Formula: C21H38N2. HCl
* Exact mass: 354.2802
* Mol weight: 355.00

Efficacy:
* Anti-infective (dental)

Comment:
* Antigingivitis

Cross-references:
* CAS: 100227-05-2
* PubChem: 47207187
* LigandBox: D05518
* NIKKAJI: J327.968E
